Reaction: A (MNXM35) + agaritine (MNXM8260) = 4-(hydroxymethyl)phenylhydrazine (MNXM6865) + gamma-L-Glutamyl-acceptor (MNXM731867)
Not balanced or not checked.
Compounds:
- A (MNXM35; chebi:13193), H4*, charge 0, SMILES [H][*]([H])([H])[H]
- agaritine (MNXM8260; chebi:15336), C12H17N3O4, charge 0, SMILES N[C@@H](CCC(=O)NNC1=CC=C(CO)C=C1)C(=O)O
- 4-(hydroxymethyl)phenylhydrazine (MNXM6865; chebi:16131), C7H10N2O, charge 0, SMILES NNC1=CC=C(CO)C=C1
- gamma-L-Glutamyl-acceptor (MNXM731867; seedM:cpd02290), C5H9N2O3*, charge 0, SMILES [*]NC(=O)CC[C@H]([NH3+])C(=O)[O-]

The same reaction in each source database:
- ModelSEED: Agaritine + A = gamma-L-Glutamyl-acceptor + 4-Hydroxymethylphenylhydrazine

Names: (gamma-L-Glutamyl)-N1-(4-hydroxymethylphenyl)hydrazine:(acceptor) gamma-glutamyltransferase; (gamma-L-Glutamyl)-N1-(4-hydroxymethylphenyl)hydrazine:(aaceptor); (gamma-L-Glutamyl)-N1-(4-hydroxymethylphenyl)hydrazine:(acceptor); R03609; agaritine gamma-glutamyltransferase
EC numbers: 2.3.2.9 (agaritine gamma-glutamyltransferase)
Source identifiers: ModelSEED rxn06423
MetaNetX MNXR148262
